Relations of Homo sapiens SLC44A3 in Comparative Toxicogenomics Database, through Pathway Commons
Pathway Commons computed the links between genes from records about chemicals. Many just mean that two genes share a chemical or a treatment in the cited papers.

SLC44A3 has its expression controlled by NOG [PMID 27188386]; TGFB1 [PMID 30165855].
SLC44A3 is affected by 17beta-estradiol [PMID 20660070, 30165855]; 2,3,7,8-tetrachlorodibenzodioxine [PMID 20106945, 21632981, 33387578]; FR900359 [PMID 37730182]; S-(1,2-dichlorovinyl)-L-cysteine [PMID 35811015]; aflatoxin B1 [PMID 27153756]; all-trans-retinoic acid [PMID 21934132, 23724009]; alpha phellandrene [PMID 25075043]; azathioprine [PMID 22623647]; belinostat [PMID 27188386]; benzo[a]pyrene [PMID 21632981, 27901495]; bis(2-ethylhexyl) phthalate [PMID 19850644, 31163220]; bisphenol A [PMID 25181051, 31715268, 34585602]; copper(II) sulfate [PMID 19549813]; cyclosporin A [PMID 20106945, 24907557, 25562108, 27989131]; dicrotophos [PMID 28302478]; dorsomorphin [PMID 27188386]; entinostat [PMID 26272509, 27188386]; mercury dibromide [PMID 26272509, 27188386]; paracetamol [PMID 29067470, 33387578]; phenylmercury acetate [PMID 26272509, 27188386]; progesterone [PMID 20660070]; quercetin [PMID 21632981]; silicon dioxide [PMID 25895662]; triclosan [PMID 30510588]; valproic acid [PMID 23179753, 24383497, 26272509, 27188386, 28001369, 29154799].